2-amino-4-hydroxy-6-formylpteridine
Homo sapiens, Comparative Toxicogenomics Database, MeSH C005926

2-amino-4-hydroxy-6-formylpteridine results in increased activity of protein:
- CASP3, CASP8 (PMID 16019850)

2-amino-4-hydroxy-6-formylpteridine affects the localization of protein:
- CYCS, PRKCD (PMID 16019850)

2-amino-4-hydroxy-6-formylpteridine results in decreased expression of protein:
- BID (PMID 16019850)
